ILF3
Type: protein
Organism: Homo sapiens
Identifier: Q12906
Protein name: Interleukin enhancer-binding factor 3

Curated causal relations that act on it:
- AKT (protein family: AKT1, AKT2, AKT3) up-regulates the activity of ILF3 by phosphorylation at Ser647 (RGRGRGGsIRGRGRG).
  Evidence (PMID 20870937; Homo sapiens): Upon T cell activation, NF90 translocates from the nucleus into the cytoplasm, where it binds to the AU-rich element-containing 3' untranslated regions of IL-2 mRNA and stabilizes it. Our previous work showed that CD28 costimulation of T cells activated AKT to phosphorylate NF90 at Ser647 and caused NF90 to undergo nuclear export and stabilize IL-2 mRNA.
- AKT1 (RAC-alpha serine/threonine-protein kinase) up-regulates the activity of ILF3 by phosphorylation at Ser647 (RGRGRGGsIRGRGRG).
  Evidence (PMID 20870937; Homo sapiens): Upon T cell activation, NF90 translocates from the nucleus into the cytoplasm, where it binds to the AU-rich element-containing 3' untranslated regions of IL-2 mRNA and stabilizes it. Our previous work showed that CD28 costimulation of T cells activated AKT to phosphorylate NF90 at Ser647 and caused NF90 to undergo nuclear export and stabilize IL-2 mRNA.
- PRKCB (Protein kinase C beta type) up-regulates the activity of ILF3 by phosphorylation at Ser647 (RGRGRGGsIRGRGRG).
  Evidence (PMID 20870937; Homo sapiens): Upon T cell activation, NF90 translocates from the nucleus into the cytoplasm, where it binds to the AU-rich element-containing 3' untranslated regions of IL-2 mRNA and stabilizes it. Our results support a model in which PMA stimulation activates PKCβI to phosphorylate NF90-Ser647, and this phosphorylation triggers NF90 relocation to the cytoplasm and stabilize IL-2 mRNA.